Organism: Homo sapiens

Complexes listed under this subunit:
- Respiratory chain complex I (incomplete NDUFAF1 assembly), mitochondrial: [this subunit], NDUFAF1 [CORUM, Compleat; PMID 16218961]
- Respiratory chain complex I (incomplete intermediate ND1, ND2, ND3, CIA30 assembly), mitochondrial: [this subunit], MT-ND2, MT-ND3, NDUFAF1 [CORUM, Compleat; PMID 17557076]

Subunit: MT-ND1